A KEGG ortholog group

## Diseases
  PEBEL (H02262)

## Functional classification
  KEGG Orthology (KO) > Not Included in Pathway or Brite > Unclassified: metabolism > Enzymes with EC numbers
  Enzymes > 5. Isomerases > 5.1  Racemases and epimerases > 5.1.99  Acting on other compounds > 5.1.99.6  this ortholog

This ortholog is NAD(P)H-hydrate epimerase.
KEGG ortholog K17759
Symbol: NAXE, nnrE
EC: 5.1.99.6

## Genes in model organisms
  Homo sapiens (human): NAXE
  Mus musculus (house mouse): Naxe
  Drosophila melanogaster (fruit fly): Naxe
  Caenorhabditis elegans (nematode): Y18D10A.3
  Saccharomyces cerevisiae (budding yeast): NNR1
  Rattus norvegicus (rat): Naxe
  Danio rerio (zebrafish): naxe
  Schizosaccharomyces pombe (fission yeast): mug182

## Cross-references
  COG: COG0062

## References
  Marbaix AY et al. Extremely conserved ATP- or ADP-dependent enzymatic system for nicotinamide nucleotide repair. J Biol Chem 286:41246-52 (2011) doi:10.1074/jbc.C111.310847
